EC 3.2.1.140: lacto-N-biosidase (BRENDA) (part 2 of 2)

Val-Cid, C.; Biarnes, X.; Faijes, M.; Planas, A. Structural-functional analysis reveals a specific domain organization in family GH20 hexosaminidases (2015), PLoS ONE, 10, e0128075 .
Organisms: Bifidobacterium bifidum
Protein: lnbB (B3TLD6)
Natural substrates and products: lacto-N-tetraose + H2O -> lacto-N-biose + lactose
Function: evolution (the enzyme belongs to the glycosyl hydrolase family 20, GH20. Domain organization of GH20 beta-N-acetylhexosaminidases, overview); the large Bifidobacterium bifidum lacto-N-biosidase and its truncated mutants are used as model proteins to evaluate the minimal functional unit due to its interest and structural complexity. Structure-function analysis of the wild-type in comparison to different truncated enzyme mutants, and comparisons of enzyme structure models, overview. The lacto-N-biosidase requires GH20b and the lectin-like domain at the N- and C-termini of the catalytic GH20 domain to be fully soluble and functional. The lectin domain provides this remote element to the active site. Restoration of activity of the inactive GH20beta-GH20-alpha construct (model A architecture) by a complementation assay with the lectin-like domain
Variants: generation of different truncated forms of the enzyme, structure-function analysis in comparison to the wild-type, overview. The large Bifidobacterium bifidum lacto-N-biosidase and its truncated mutants are used as a model proteins to evaluate the minimal functional unit due to its interest and structural complexity
Subunits: three-dimensional enzyme structure analysis, overview
Cloning: recombinant expression of His-tagged enzyme in Escherichia coli strain BL21(DE3) Star
Purification: recombinant His-tagged enzyme from Escherichia coli strain BL21(DE3) Star by nickel affinity chromatography, gel filtration, and ultrafiltration
Names used: LnbB